FabR regulon
Marinobacter aqueolei, RegPrecise 3

Biological process: Fatty acid biosynthesis
Effector: Unsaturated acyl-ACP; Unsaturated acyl-CoA
Regulator family: TetR
Regulator locus tag: Maqu_1708
Regulog: FabR - Oceanospirillales/Alteromonadales
Regulator type: Transcription factor
Regulation mode: repressor
Size: 5 genes in 5 operons
Method: comparative genomics reconstruction; positions are relative to the first gene's start codon

Regulated operons:
- plsC. Site: GGCGTACACTTGTGCGCC at -45 (score 5.2). Genes: plsC (Maqu_3682): 1-acyl-sn-glycerol-3-phosphate acyltransferase (EC 2.3.1.51).
- OLE1. Site: GGCTTACACCTGTACGCT at -109 (score 6.1). Genes: OLE1 (Maqu_3748): Fatty acid desaturase (EC 1.14.19.1).
- Maqu_3149. Site: GGCTAACATGTGTACGCT at -65 (score 5.8). Genes: Maqu_3149: AraC family transcriptional regulator.
- hyIII. Site: TGCGTACACTTGTACGCT at -75 (score 5.8). Genes: hyIII (Maqu_3135): COG1272: Predicted membrane protein hemolysin III homolog.
- desA. Site: AGCTAACAAGTGTGCGCT at -71 (score 5.6). Genes: desA (Maqu_2215): Fatty acid desaturase (EC 1.14.99.-).
